IQCF4P (Homo sapiens): relations recorded in Comparative Toxicogenomics Database

IQCF4P is affected by cadmium atom [PMID 35301059].